EC 4.4.1.M2 (BRENDA)
MetaCyc pathways: glucosinolate biosynthesis from dihomomethionine; glucosinolate biosynthesis from hexahomomethionine; glucosinolate biosynthesis from homomethionine; glucosinolate biosynthesis from pentahomomethionine; glucosinolate biosynthesis from phenylalanine; glucosinolate biosynthesis from tetrahomomethionine; glucosinolate biosynthesis from trihomomethionine; glucosinolate biosynthesis from tryptophan; glucosinolate biosynthesis from tyrosine